Reaction: 17-O-Acetylnorajmaline + S-Adenosyl-L-methionine <=> 17-O-Acetylajmaline + S-Adenosyl-L-homocysteine
KEGG reaction R12138

Equation
17-O-Acetylnorajmaline + S-Adenosyl-L-methionine <=> 17-O-Acetylajmaline + S-Adenosyl-L-homocysteine

Compounds
  S-Adenosyl-L-methionine (C00019, C15H22N6O5S)
  S-Adenosyl-L-homocysteine (C00021, C14H20N6O5S)
  17-O-Acetylnorajmaline (C11809, C21H26N2O3)
  17-O-Acetylajmaline (C15985, C22H28N2O3)

Substrate-product pairs
  S-Adenosyl-L-methionine / S-Adenosyl-L-homocysteine (RC00003)
  17-O-Acetylnorajmaline / 17-O-Acetylajmaline (RC00113)

Pathways
  Indole alkaloid biosynthesis (map00901)
  Biosynthesis of secondary metabolites (map01110)

Comment
  enzyme not yet characterized
